PHLPP1: innate immunity interactions
Curated in InnateDB. Organism: Homo sapiens.

PHLPP1 interacts with AKT1 (physical association). coimmunoprecipitation, lung cancer cell line, PMID 17386267; affinity chromatography technology, PMID 20605778; affinity chromatography technology, PMID 15808505
PHLPP1 interacts with AKT2 (physical association). coimmunoprecipitation, lung cancer cell line, PMID 17386267
PHLPP1 interacts with AKT3 (physical association). coimmunoprecipitation, lung cancer cell line, PMID 17386267
PHLPP1 interacts with USP46 (physical association). anti tag coimmunoprecipitation, epithelial cell, embryonic kidney cell line, PMID 19615732; affinity chromatography technology, PMID 19615732; affinity chromatography technology, PMID 22391563
Phosphorylation of Akt1 by PHLPP1 (dephosphorylation reaction; PHLPP1 as enzyme, Akt1 as enzyme target). phosphatase assay, PMID 15808505